Ornithine degradation

Organism: multiple species (generic pathway)
Source: PANTHER Pathway P02758

Ornithine degradation serves two functions. First it can be a source of putrescine a diamine required for bacterial cell growth. Putrescine can be further degraded to 4-aminobutyrate which can ultimately be converted to succinate for energy production.
Website=www.biocyc.org/Ecoli/Pathways/
Reference: Voet and Voet (textbook) Biochemistry

Steps (the source gives no order; links and order are inferred where one step's product is used by another):

Step 1: State transition
Inputs: ornithine
Outputs: CO2 + putrescine
Catalysed by: Ornithine decarboxylase
Where:
  Ornithine decarboxylase: family of Homo sapiens AZIN1, AZIN2, ODC1; Anopheles gambiae 1280840; Aquifex aeolicus VF5 speC; Bos taurus ODC1, AZIN1; Caenorhabditis elegans azin-1, odc-1; Candida albicans SC5314 SPE1; Canis lupus familiaris AZIN1, ODC1; Danio rerio odc1, azin1b; Drosophila melanogaster Odc1, Odc2; Gallus gallus ODC1; Leishmania major LMJF_12_0280; Macaca mulatta AZIN1, ODC1; Methanosarcina acetivorans C2A MA_2728; Monodelphis domestica F6Y6I2, AZIN1, ODC1; Mus musculus Odc1, Azin1, Azin2; Neurospora crassa OR74A spe-1; Pan troglodytes ODC1, AZIN1; Parastagonospora nodorum SN15 A0A7U2EV74; Plasmodium falciparum 3D7 PF3D7_1033100; Pseudomonas aeruginosa PAO1 speC; Rattus norvegicus Odc1, Azin1; Saccharomyces cerevisiae S288C SPE1; Schizosaccharomyces pombe 972h- spe1; Streptomyces coelicolor A3(2) SCO6035; Thermotoga maritima MSB8 TM_1873; Trypanosoma brucei brucei TREU927 Tb11.01.5300; Xenopus tropicalis odc1; Yarrowia lipolytica CLIB122 YALI0_B11330g
Leads to: step 2

Step 2: State transition
Inputs: putrescine + ketoglutarate
Outputs: 4-amino-butyraldehyde + glutamate
Catalysed by: Putrescine aminotransferase
Leads to: step 3

Step 3: State transition
Inputs: 4-amino-butyraldehyde + H2O + NAD
Outputs: NADH + 4-aminobutyrate
Catalysed by: Aminobutyraldehyde dehydrogenase
Where:
  Aminobutyraldehyde dehydrogenase: family of Escherichia coli K-12 patD, lhgD; Gloeobacter violaceus PCC 7421 gll2207; Rhodopirellula baltica SH 1 RB10062; Streptomyces coelicolor A3(2) SCO4113

Genes (3): AZIN1, AZIN2, ODC1